Organism: Homo sapiens

Regulation collected from pathway and interaction resources:
- MAPK1 (Mitogen-activated protein kinase 1) inhibits [this gene product] [SIGNOR, iPTMnet; PMID 27846390]
- MAPK3 (Mitogen-activated protein kinase 3) inhibits [this gene product] [SIGNOR, iPTMnet; PMID 27846390]
- MYC (Myc proto-oncogene protein) activates [this gene product] [SPIKE; PMID 17093053]
- PIN1 (Peptidyl-prolyl cis-trans isomerase NIMA-interacting 1) inhibits [this gene product] [SIGNOR; PMID 27846390]
- Phosphorylation at Thr345 by MAPK1 [SIGNOR; PMID 27846390]; MAPK3 [SIGNOR; PMID 27846390]
- Phosphorylation at Ser416 by MAPK1 [SIGNOR; PMID 27846390]; MAPK3 [SIGNOR; PMID 27846390]
- Phosphorylation at Ser497 by MAPK1 [SIGNOR; PMID 27846390]; MAPK3 [SIGNOR; PMID 27846390]
- Binding partners, no direction known: FADD [HPRD, SPIKE; PMID 12702765, 16189514]; ILF3 [HINT, HPRD, Lit-BM-17, SPIKE; PMID 11777942, 15254228, 17765891, 16189514]; SMAD4 [HPRD, SPIKE; PMID 15231748, 16189514]

Intercellular roles and location: intracellular

Target: XPO5
Identifier: Q9HAV4
Protein name: Exportin-5